Acadvl (acyl-Coenzyme A dehydrogenase, very long chain)
Mus musculus, PhosphoSitePlus regulatory sites

Protein type: EC 1.3.8.9; Lipid Metabolism - fatty acid; Mitochondrial; Oxidoreductase
UniProt: P50544

Modified sites with a known effect (1):
- C238 sn: SSAIPSPcGKYYTLN | domain Acyl-CoA_dh_M | function: enzymatic activity, induced | PMID 23281369
